aspartyl adenylate
Mus musculus, Comparative Toxicogenomics Database, MeSH C052755

Effects on cell and tissue processes:
- [Glucose affects amino acid metabolic process] which results in decreased abundance of aspartyl adenylate, in Islets of Langerhans (PMID 40638403)
- imeglimin inhibits the reaction [[Glucose affects amino acid metabolic process] which results in decreased abundance of aspartyl adenylate], in Islets of Langerhans (PMID 40638403)
